Pathway figure: Predicting Candidate Genes Based on Combined Network Topological Features: A Case Study in Coronary Artery Disease
Paper: Predicting Candidate Genes Based on Combined Network Topological Features: A Case Study in Coronary Artery Disease. Liangcai Zhang, et al. PLoS One. 2012;7(6):e39542. PMC3382204, F7
Possible Homo sapiens genes, matched automatically to the figure's text: F2R, TFPI, F3, CPB2, F10, F2, F5, F9, F8, VWF, THBD, PROC, A2M, PROS1, PLAT, PLAUR, PLAU, F12, PLG, CD59, C3, C6, C9, CS, C2, CR2

Caption: Blue nodes represent candidate disease genes, and the yellow ones represent known disease genes.
